Edn3 (MGI:MGI:95285)
GO-CAM causal activity model. Organism: Mus musculus.

Annotated activities:
- Edn3 acts causally upstream of or within intracellular calcium ion homeostasis (occurs in erythrocyte) [PMID 23122227]
- Edn3 acts causally upstream of or within regulation of gene expression [PMID 22897442]
- Edn3 acts causally upstream of or within regulation of cell migration [PMID 14138974]
- Edn3 acts causally upstream of or within regulation of developmental pigmentation [PMID 14138974]
- Edn3 acts causally upstream of or within positive regulation of cell population proliferation [PMID 11401406, PMID 22897442]
- Edn3 acts causally upstream of or within neuron differentiation (occurs in colon; results in acquisition of features of neural crest derived neuron) [PMID 9624616]
- Edn3 acts causally upstream of or within intracellular magnesium ion homeostasis (occurs in erythrocyte) [PMID 23122227]
- Edn3 acts causally upstream of or within melanocyte differentiation [PMID 9012511]
- Edn3 acts causally upstream of or within positive regulation of cell differentiation [PMID 22897442]
- Edn3 acts causally upstream of or within neural crest cell migration (occurs in colon; results in movement of migratory neural crest cell) [PMID 9624616]
- Edn3 acts causally upstream of or within positive regulation of potassium ion transmembrane transport [PMID 19544475]